IMP biosynthesis via de novo pathway in Leptospira biflexa serovar Patoc (strain Patoc 1 / ATCC 23582 / Paris)

Class: Purine metabolism

Sub-pathway: 5-amino-1-(5-phospho-D-ribosyl)imidazole from N(2)-formyl-N(1)-(5-phospho-D-ribosyl)glycinamide
Step 1 of 2: Phosphoribosylformylglycinamidine synthase subunit PurL, gene purL (LEPBI_I2154), UniProt B0ST16, EC 6.3.5.3
  N(2)-formyl-N(1)-(5-phospho-beta-D-ribosyl)glycinamide + L-glutamine + ATP + H2O = 2-formamido-N(1)-(5-O-phospho-beta-D-ribosyl)acetamidine + L-glutamate + ADP + phosphate + H(+) [RHEA:17129]
  Location: Cytoplasm
  Function: Part of the phosphoribosylformylglycinamidine synthase complex involved in the purines biosynthetic pathway. Catalyzes the ATP-dependent conversion of formylglycinamide ribonucleotide (FGAR) and glutamine to yield formylglycinamidine ribonucleotide (FGAM) and glutamate. The FGAM synthase complex is composed of three subunits. PurQ produces an ammonia molecule by converting glutamine to glutamate. PurL transfers the ammonia molecule to FGAR to form FGAM in an ATP-dependent manner. PurS interacts with PurQ and PurL and is thought to assist in the transfer of the ammonia molecule from PurQ to PurL.
  Evidence for the pathway: by sequence model

Sub-pathway: 5-formamido-1-(5-phospho-D-ribosyl)imidazole-4-carboxamide from 5-amino-1-(5-phospho-D-ribosyl)imidazole-4-carboxamide (10-formyl THF route)
Step 1 of 1: Bifunctional purine biosynthesis protein PurH, gene purH (LEPBI_I1469), UniProt B0SQ10, EC 2.1.2.3, 3.5.4.10
  (6R)-10-formyltetrahydrofolate + 5-amino-1-(5-phospho-beta-D-ribosyl)imidazole-4-carboxamide = 5-formamido-1-(5-phospho-D-ribosyl)imidazole-4-carboxamide + (6S)-5,6,7,8-tetrahydrofolate [RHEA:22192]
  IMP + H2O = 5-formamido-1-(5-phospho-D-ribosyl)imidazole-4-carboxamide [RHEA:18445]
  Evidence for the pathway: by sequence model

Sub-pathway: IMP from 5-formamido-1-(5-phospho-D-ribosyl)imidazole-4-carboxamide
Step 1 of 1: Bifunctional purine biosynthesis protein PurH, gene purH (LEPBI_I1469), UniProt B0SQ10, EC 2.1.2.3, 3.5.4.10
  (6R)-10-formyltetrahydrofolate + 5-amino-1-(5-phospho-beta-D-ribosyl)imidazole-4-carboxamide = 5-formamido-1-(5-phospho-D-ribosyl)imidazole-4-carboxamide + (6S)-5,6,7,8-tetrahydrofolate [RHEA:22192]
  IMP + H2O = 5-formamido-1-(5-phospho-D-ribosyl)imidazole-4-carboxamide [RHEA:18445]
  Evidence for the pathway: by sequence model
